MNXR172667: 1-acylglycerol-3-phosphate O-acyltransferase

Reaction: dioleoyl phosphatidic acid + CoA = (9Z)-octadecenoyl-CoA + 2 H(+) + 1-(9Z-octadecenoyl)-sn-glycero-3-phosphate
Mass and charge balanced.
Compounds:
- dioleoyl phosphatidic acid (MNXM1108287; chebi:60427), C39H73O8P, charge 0, SMILES CCCCCCCC/C=C\CCCCCCCC(=O)OCC(COP(=O)(O)O)OC(=O)CCCCCCC/C=C\CCCCCCCC
- CoA (MNXM727276; chebi:57287), C21H32N7O16P3S, charge -4, SMILES CC(C)(COP(=O)([O-])OP(=O)([O-])OC[C@H]1O[C@@H](N2C=NC3=C2N=CN=C3N)[C@H](O)[C@@H]1OP(=O)([O-])[O-])[C@@H](O)C(=O)NCCC(=O)NCCS
- (9Z)-octadecenoyl-CoA (MNXM1364155; chebi:57387), C39H64N7O17P3S, charge -4, SMILES CCCCCCCC/C=C\CCCCCCCC(=O)SCCNC(=O)CCNC(=O)[C@H](O)C(C)(C)COP(=O)([O-])OP(=O)([O-])OC[C@H]1O[C@@H](N2C=NC3=C2N=CN=C3N)[C@H](O)[C@@H]1OP(=O)([O-])[O-]
- H(+) (MNXM1; mnx:PROTON), H, charge 1, SMILES [H+]
- 1-(9Z-octadecenoyl)-sn-glycero-3-phosphate (MNXM734215; chebi:74544), C21H39O7P, charge -2, SMILES CCCCCCCC/C=C\CCCCCCCC(=O)OC[C@@H](O)COP(=O)([O-])[O-]
EC numbers: 2.3.1.51 (1-acylglycerol-3-phosphate O-acyltransferase)

The same reaction in each source database:
- SABIO-RK 14856: Oleoyl-CoA + 1-Oleoyl-lysophosphatidate = Coenzyme A + Dioleoyl phosphatidic acid
